# L-proline:NADP+ 2-oxidoreductase
KEGG reaction R01249

[Equation]
L-Proline + NADP+ <=> 1-Pyrroline-2-carboxylate + NADPH + H+

[Compounds]
* NADPH (C00005, C21H30N7O17P3)
* NADP+ (C00006, C21H29N7O17P3)
* H+ (C00080, H)
* L-Proline (C00148, C5H9NO2)
* 1-Pyrroline-2-carboxylate (C03564, C5H7NO2)

[Substrate-product pairs]
* NADPH / NADP+ (RC00001)
* L-Proline / 1-Pyrroline-2-carboxylate (RC00135)

[Pathways]
* Arginine and proline metabolism (map00330)
* Metabolic pathways (map01100)

[Enzymes]
* 1-piperideine-2-carboxylate/1-pyrroline-2-carboxylate reductase [NAD(P)H] (EC 1.5.1.1)
* 1-piperideine-2-carboxylate/1-pyrroline-2-carboxylate reductase (NADPH) (EC 1.5.1.21)
* 1-pyrroline-2-carboxylate reductase [NAD(P)H] (EC 1.5.1.49)

[Orthologs]
* 1-pyrroline-2-carboxylate reductase [NAD(P)H] (lhpI, K19742)
* 1-piperideine-2-carboxylate/1-pyrroline-2-carboxylate reductase [NAD(P)H] (lhpI, K19743): Arabidopsis AT5G52810

[Comment]
* NAD+ (see R01246)

[Cross-references]
* RHEA: 20320
